Amodiaquine
Mus musculus, Comparative Toxicogenomics Database, MeSH D000655

Interactions in context:
- CTLA4 protein affects the reaction [PDCD1 protein affects the reaction [[LY6C1 protein co-treated with LY6G protein] affects the reaction [Amodiaquine results in increased expression of GPT protein]]] (PMID 29938495)
- CTLA4 protein affects the reaction [[PDCD1 protein co-treated with TGFB1 protein] affects the reaction [Amodiaquine results in increased expression of GPT protein]] (PMID 29938495)
- [LY6C1 protein co-treated with LY6G protein] affects the reaction [Amodiaquine results in increased expression of GPT protein] (PMID 29938495)
- PDCD1 protein affects the reaction [[LY6C1 protein co-treated with LY6G protein] affects the reaction [Amodiaquine results in increased expression of GPT protein]] (PMID 29938495)
- [PDCD1 protein co-treated with LAG3 protein] affects the reaction [Amodiaquine results in increased expression of GPT protein] (PMID 29938495)
- [PDCD1 protein co-treated with TGFB1 protein] affects the reaction [Amodiaquine results in increased expression of GPT protein] (PMID 29938495)
- MPO protein affects the susceptibility to Amodiaquine (PMID 24588327)
